Dual regulation of EP4 receptor transcription by NSAIDs
COX inhibitors directly alter gene expression: role in cancer prevention?. Xingya Wang, et al. Cancer Metastasis Rev. ;30(0):641-657. PMC4772904, F4

Dual regulation of EP4 receptor transcription by NSAIDs. The promoter region of EP4 receptor contains both EGR-1 and Sp-1 binding sites. EGR-1 sites are involved in the increased expression of EP4, while Sp-1 sites are important for sulindac sulfide suppression of EP4 expression. NSAIDs such as sulidac sulfide first increases the expression of EP4 receptor by activating EGR-1 transcription which then bind to EGR-1 binding site on EP4 receptor promoter and thus cause EP4 upregulation (a). However, prolonged incubation with sulindac sulfide then suppresses EP4 expression through the activation of MEK1/2-ERR1/2 pathway which results in phosphorylation of threonine resides in Sp-1. Phosphorylation of Sp-1 decreases in Sp-1 binding to its binding site on EP4 receptor promoter. Furthermore, the phosphorylated Sp-1 can effectively block the binding of EGR-1 to its binding site on the EP4 receptor promoter, and hence suppression of transcription activation of EP4 receptor (b)

Possible Homo sapiens genes, matched automatically to the figure's text: MAPK3, EGR1, PTGER4, MAPK1, MAP2K1, SP1, ELF3
